IDS (Homo sapiens): relations recorded in Comparative Toxicogenomics Database
This database curates links between chemicals and genes. Its gene-to-gene pairs are inferred by rule, often only because both genes are linked to the same chemical, so the cited papers may not show a direct effect.

IDS has its expression controlled by NOG [PMID 27188386].
IDS is affected by (-)-demecolcine [PMID 23649840]; 17beta-estradiol [PMID 16202921]; 2-methylcholine [PMID 21179406]; Arsenic Trioxide [PMID 15761015]; CGP 52608 [PMID 28238834]; Copper [PMID 20971185]; Delta(9)-tetrahydrocannabinol [PMID 29691375]; Enterolactone [PMID 19167446]; Resveratrol [PMID 19167446]; Vitamin E [PMID 19244175]; Yessotoxin [PMID 30679557]; aflatoxin B1 [PMID 21641981, 27153756]; all-trans-retinoic acid [PMID 23724009, 23830798, 33167477]; aristolochic acid A [PMID 33212167]; benzo[a]pyrene [PMID 27901495, 32234424]; cadmium atom [PMID 23369406]; cadmium dichloride [PMID 25596134]; carbamazepine [PMID 25979313]; carmustine [PMID 15980968]; chloroacetaldehyde [PMID 25596134]; chromium(6+) [PMID 30690063]; cidofovir anhydrous [PMID 25596134]; cisplatin [PMID 25596134]; clodronic acid [PMID 25596134]; cobalt dichloride [PMID 19376846].
IDS is affected by copper(II) sulfate [PMID 19549813, 19789285]; coumestrol [PMID 19167446]; cyclosporin A [PMID 25562108]; dioxygen [PMID 25596134]; dorsomorphin [PMID 27188386]; doxorubicin [PMID 29803840]; ethanol [PMID 29432896]; folic acid [PMID 21867686]; formaldehyde [PMID 23649840, 27664576]; ibuprofen [PMID 25596134]; ifosfamide [PMID 25596134]; lead(0) [PMID 28903495]; lithium chloride [PMID 23527032]; mercury dibromide [PMID 26272509, 27188386]; methylmercury chloride [PMID 23179753, 26272509, 27188386, 28001369]; nickel sulfate [PMID 22714537]; phenylmercury acetate [PMID 26272509, 27188386]; potassium chromate [PMID 22714537]; sarin [PMID 19522546]; silicon dioxide [PMID 25351596]; sodium arsenite [PMID 20816728]; testosterone enanthate [PMID 17440010]; torkinib [PMID 30679557]; trichostatin A [PMID 24935251, 26272509, 27188386]; urethane [PMID 28818685].
IDS is affected by valproic acid [PMID 17292431, 23179753, 23527032, 25979313, 26272509, 27188386 and 1 more]; vorinostat [PMID 27188386].
IDS is in a complex with RORA.